Viridiplantae: enzymatic reactions outside pathways, EC 3.1 (part 1 of 2)

Source: PlantCyc

Reactions (part 1 of 2):
- an acyl-CoA + H2O => coenzyme A + a carboxylate + H+ (EC 3.1.2.20; ACYL-COA-HYDROLASE-RXN)
   enzyme: acyl-CoA thioesterase [Arabidopsis thaliana], gene not recorded; evidence: PMID 14660652. Note: The recombinant Arabidopsis acyl-CoA thioesterase (encoded by ACH2) hydrolyzes both medium and long chain fatty acyl-CoAs. It has highest activity towards long chain fatty acyl-CoAs. Maximum rates were found with palmitoleoyl-CoA. The enzyme is insensitive to feedback inhibition by free coenzyme A. The ACH2 gene is highly expressed in mature tissues rather than in germinating seedlings where fatty acid beta-oxidation predominantly occurs. It indicates the role of the Arabidopsis ACH2, unlike what was suggested for the animal and yeast homologs, is not linked to fatty acid oxidation.
- 4-nitrophenyl phosphate + H2O => 4-nitrophenol + phosphate + H+ (EC 3.1.3.41; 4-NITROPHENYLPHOSPHATASE-RXN)
   enzyme: 4-nitrophenyl phosphate phosphatase [Arabidopsis thaliana], encoded by PAP26 (AT5G34850); evidence: PMID 16963519, 20348213, 20545876. Note: PAP26 functions as an intracellular and secreted phosphate scavenger in Arabidopsis thaliana during times of nutritional phosphate deprivation. Like other acid phosphatases, the PAP26 isozyme catalyzes the hydrolysis of phosphate from phosphate monoesters and anhydrides in an acidic environment [PMID 16963519, 20348213, 20545876]. It is referred to as a "purple" acid phosphatase based on the pink or purple color it forms in solution, which is caused by the bimetallic active center it possesses. PAP26 has a 30-amino acid signal peptide that is cleaved during enzyme maturation and it can be intracellular, specifically found in the lytic vacuole, or can be secreted into the extracellular space during nutritional Pi deprivation [PMID 16963519, 20348213, 20545876]. PAP26 appears to have very different properties depending on its localization. The intracellular vacuolar enzyme (PAP26-V) appears tp exists as a glycosylated homodimer when it is purified from within cells, but the secreted enzyme appears to act as a monomer. Moreover, there are two different forms of the secreted monomer (S1 and S2) that are differentially glycosylated and have different kinetic properties. It is in acidic environments, roughly at a pH 5.6, when PAP26 exhibits optimal activity and is able to act on various substrates. PAP26-V has the highest level of activity using PEP and phenyl-phosphate (treated as 100% activity). Lower levels of activity are seen using diphosphate (89%), NADP+ (55%), phosphotyrosine (51%), D-glucose-6-phosphate (46%), D-ribose 5-phosphate (40%), phosphothreonine (39%), D-fructose 6-phosphate (19%), ATP (17%), GTP (16%), dAMP (16%), AMP (9%). It did not show activity against phytic acid or phosphocholine. Different substrate specificities has been observed for the two differentially glycosylated secreted forms of the protein (PAP26-S1 and PAP26-S2) with one representative example being shown for the monomer acting on phosphoenolpyruvate. PAP26-V also has alkaline peroxidase activity that might enable it to participate in the detoxification of reactive oxygen species. This activity has not been tested for the secreted isoforms. PAP26 transcript levels do not change bases on plant phosphate status, however, the intracellular and extracellular protein and activity levels are increased in roots and shoots of Arabidopsis plants in response to phosphate deprivation.
   enzyme: 4-nitrophenyl phosphate phosphatase [Arabidopsis thaliana], gene not recorded (protein purple acid phosphatase [multifunctional]); evidence: PMID 20545876. Note: PAP12 functions as a phosphate scavenger for plants during instances of nutritional phosphate deprivation. Similar to the PAP26 protein, the PAP12 isozyme exhibits optimal activity at a pH of 5.6 and is able to act on various substrates. PAP12 exists as a secreted glycosylated homodimer. A 37-amino acid signal peptide is cleaved from PAP12. PAP12 is able to act on various substrates, with the highest level of activity attained using PEP (treated as 100% activity). Lower levels of activity were seen using phosphotyrosine (60%), D-glucose-6-phosphate (40%), D-ribose 5-phosphate (9%), phosphothreonine (29%),(19%), ATP (81%), ADP (68%), GTP (45%), dAMP (12%), and AMP (9%). It did not show activity against phytic acid or phosphocholine, and D-fructose 6-phosphate. PAP12 is heavily controlled at the transcriptional level and there is a strong correlation between the PAP12 transcript levels and the secreted PAP12 polypeptide levels.
- 1-phosphatidyl-1D-myo-inositol 3,5-bisphosphate + H2O => a 1-phosphatidyl-1D-myo-inositol 3-phosphate + phosphate (EC 3.1.3; RXN-10938)
   enzyme: PI(3,5)P25'phosphatase [Arabidopsis thaliana], encoded by AT1G47510; evidence: PMID 15181205. Note: 5PTase11 has phosphatidylinositol polyphosphate 5-phosphatase activity against a 1-phosphatidyl-1D-myo-inositol 4,5-bisphosphate, 1-phosphatidyl-1D-myo-inositol 3,5-bisphosphate, and 1-phosphatidyl-1D-myo-inositol 3,4,5-trisphosphate when its activity is tested in vitro following expression in insect cells. Meanwhile, under the same experimental conditions, no activity is observed with the monophosphorylated phosphotidyl inositol PI(5)P nor with the soluble D-myo-inositol (1,4,5)-trisphosphate or D-myo-inositol (1,3,4,5)-tetrakisphosphate. This protein is the smallest of the putative 15 members of the inositol polyphosphate 5-phosphatase family in Arabidopsis. 5PTase11 transcripts appear to be expressed throughout the plant but seem to be present at higher levels in roots than in other organs. In addition, 5PTase11 transcript expression levels appear to increase in response to a treatment with auxin and jasmonic acid.
- a myristoyl-[acp] + H2O => ACP + tetradecanoate + H+ (EC 3.1.2.14; RXN-10727)
   enzyme: acyl-lipid thioesterase [Arabidopsis thaliana], encoded by AT1G35290
- geranylgeranyl pyrophosphate + H2O => (13E)-labda-7,13-dien-15-ol + pyrophosphate (EC 3.1.7.10; RXN-12892)
   enzyme: (13E)-labda-7,13-dien-15-ol synthase [Selaginella moellendorffii], encoded by CPSKSL1; evidence: PMID 21751328. Note: CPSKSL1 encodes a bifunctional enzyme that catalyzes the bicyclization of GGPP to (-)-ent-copalyl diphosphate as well as the downstream formation of a labdane-type diterpene (13E)-labda-7,13-dien-15-ol. Although the biological function of this enzyme has not yet been studied and the presence of (13E)-labda-7,13-dien-15-ol has not been confirmed in Selaginella, this compound has been found in other plant species including Nicotiana setchellii and Cistus incanus.
- D-gluconate 6-phosphate + H2O => D-gluconate + phosphate (EC 3.1.3; RXN0-5185)
   enzyme: 6-phospho D-gluconate phosphatase [Arabidopsis thaliana], encoded by PAP26 (AT5G34850); evidence: PMID 16963519, 20348213, 20545876. Note: PAP26 functions as an intracellular and secreted phosphate scavenger in Arabidopsis thaliana during times of nutritional phosphate deprivation. Like other acid phosphatases, the PAP26 isozyme catalyzes the hydrolysis of phosphate from phosphate monoesters and anhydrides in an acidic environment [PMID 16963519, 20348213, 20545876]. It is referred to as a "purple" acid phosphatase based on the pink or purple color it forms in solution, which is caused by the bimetallic active center it possesses. PAP26 has a 30-amino acid signal peptide that is cleaved during enzyme maturation and it can be intracellular, specifically found in the lytic vacuole, or can be secreted into the extracellular space during nutritional Pi deprivation [PMID 16963519, 20348213, 20545876]. PAP26 appears to have very different properties depending on its localization. The intracellular vacuolar enzyme (PAP26-V) appears tp exists as a glycosylated homodimer when it is purified from within cells, but the secreted enzyme appears to act as a monomer. Moreover, there are two different forms of the secreted monomer (S1 and S2) that are differentially glycosylated and have different kinetic properties. It is in acidic environments, roughly at a pH 5.6, when PAP26 exhibits optimal activity and is able to act on various substrates. PAP26-V has the highest level of activity using PEP and phenyl-phosphate (treated as 100% activity). Lower levels of activity are seen using diphosphate (89%), NADP+ (55%), phosphotyrosine (51%), D-glucose-6-phosphate (46%), D-ribose 5-phosphate (40%), phosphothreonine (39%), D-fructose 6-phosphate (19%), ATP (17%), GTP (16%), dAMP (16%), AMP (9%). It did not show activity against phytic acid or phosphocholine. Different substrate specificities has been observed for the two differentially glycosylated secreted forms of the protein (PAP26-S1 and PAP26-S2) with one representative example being shown for the monomer acting on phosphoenolpyruvate. PAP26-V also has alkaline peroxidase activity that might enable it to participate in the detoxification of reactive oxygen species. This activity has not been tested for the secreted isoforms. PAP26 transcript levels do not change bases on plant phosphate status, however, the intracellular and extracellular protein and activity levels are increased in roots and shoots of Arabidopsis plants in response to phosphate deprivation.
   enzyme: 6-phospho D-gluconate phosphatase [Arabidopsis thaliana], gene not recorded (protein purple acid phosphatase [multifunctional]); evidence: PMID 20545876. Note: PAP12 functions as a phosphate scavenger for plants during instances of nutritional phosphate deprivation. Similar to the PAP26 protein, the PAP12 isozyme exhibits optimal activity at a pH of 5.6 and is able to act on various substrates. PAP12 exists as a secreted glycosylated homodimer. A 37-amino acid signal peptide is cleaved from PAP12. PAP12 is able to act on various substrates, with the highest level of activity attained using PEP (treated as 100% activity). Lower levels of activity were seen using phosphotyrosine (60%), D-glucose-6-phosphate (40%), D-ribose 5-phosphate (9%), phosphothreonine (29%),(19%), ATP (81%), ADP (68%), GTP (45%), dAMP (12%), and AMP (9%). It did not show activity against phytic acid or phosphocholine, and D-fructose 6-phosphate. PAP12 is heavily controlled at the transcriptional level and there is a strong correlation between the PAP12 transcript levels and the secreted PAP12 polypeptide levels.
- 3-oxomyristoyl-CoA + H2O => 3-oxo-myristate + H+ + coenzyme A (EC 3.1.2; RXN-11668)
   enzyme: 3-oxo-myristoyl-CoA hydrolase [Solanum lycopersicum], encoded by MKS2; evidence: PMID 20605911. Note: A cDNA clone was isolated from tomato, the cDNA was recombinantly expressed in E.coli and the protein functionally characterized. The gene encodes a plastid localized protein which acts as a thioesterase hydrolyzing 3-ketoacyl-ACP's releasing 3-ketoacids.
- L-threonine 3-O-phosphate + H2O => L-threonine + phosphate (EC 3.1.3; RXN-14505)
   enzyme: purple acid phosphatase [Arabidopsis thaliana], encoded by AT4G13700
- H2O + β-D-glucose 6-phosphate => phosphate + β-D-glucopyranose (EC 3.1.3.58; GLUCOSE-6-PHOSPHATASE-RXN)
   enzyme: β-D-glucose 6-phosphate phosphatase [Arabidopsis thaliana], encoded by PAP26 (AT5G34850); evidence: PMID 16963519, 20348213, 20545876. Note: PAP26 functions as an intracellular and secreted phosphate scavenger in Arabidopsis thaliana during times of nutritional phosphate deprivation. Like other acid phosphatases, the PAP26 isozyme catalyzes the hydrolysis of phosphate from phosphate monoesters and anhydrides in an acidic environment [PMID 16963519, 20348213, 20545876]. It is referred to as a "purple" acid phosphatase based on the pink or purple color it forms in solution, which is caused by the bimetallic active center it possesses. PAP26 has a 30-amino acid signal peptide that is cleaved during enzyme maturation and it can be intracellular, specifically found in the lytic vacuole, or can be secreted into the extracellular space during nutritional Pi deprivation [PMID 16963519, 20348213, 20545876]. PAP26 appears to have very different properties depending on its localization. The intracellular vacuolar enzyme (PAP26-V) appears tp exists as a glycosylated homodimer when it is purified from within cells, but the secreted enzyme appears to act as a monomer. Moreover, there are two different forms of the secreted monomer (S1 and S2) that are differentially glycosylated and have different kinetic properties. It is in acidic environments, roughly at a pH 5.6, when PAP26 exhibits optimal activity and is able to act on various substrates. PAP26-V has the highest level of activity using PEP and phenyl-phosphate (treated as 100% activity). Lower levels of activity are seen using diphosphate (89%), NADP+ (55%), phosphotyrosine (51%), D-glucose-6-phosphate (46%), D-ribose 5-phosphate (40%), phosphothreonine (39%), D-fructose 6-phosphate (19%), ATP (17%), GTP (16%), dAMP (16%), AMP (9%). It did not show activity against phytic acid or phosphocholine. Different substrate specificities has been observed for the two differentially glycosylated secreted forms of the protein (PAP26-S1 and PAP26-S2) with one representative example being shown for the monomer acting on phosphoenolpyruvate. PAP26-V also has alkaline peroxidase activity that might enable it to participate in the detoxification of reactive oxygen species. This activity has not been tested for the secreted isoforms. PAP26 transcript levels do not change bases on plant phosphate status, however, the intracellular and extracellular protein and activity levels are increased in roots and shoots of Arabidopsis plants in response to phosphate deprivation.
- AMP + H2O => adenosine + phosphate (EC 3.1.3.5; AMP-DEPHOSPHORYLATION-RXN)
   enzyme: 5'-nucleotidase [Solanum tuberosum], gene not recorded; activated by Mg2+, Cu2+; inhibited by adenosine (noncompetitive), phosphate, cyclic-AMP (competitive), 3',5'-cyclic GMP (competitive); evidence: PMID 235999. Note: The potato 5'-nucleotidase has a wide range of substrate specificity. Among those tested, 5'-GMP, 5'-AMP, 3'-AMP, and 5'-IMP are all comparatively good substrates, whereas, ADP, ATP, 2'-AMP and 3'-GMP are poor substrates. In general, purine nucleotides are better substrates than pyrimidine nucleotides. The enzyme is activated by a wide variety of divalent cations. With 5'-GMP as substrate, the effectiveness of activation was Mg2+ > Cu2+, Co2+ > Zn2+ > Fe2+ > Mn2+ > Ni2+. The reaction products, nucleosides and phosphate, are inhibitory. The enzyme is competitively inhibited by cyclic nucleotides. The Ki for cAMP is 3.4 uM, and 0.8 uM for cGMP.
- a 1,2-diacyl-3-O-(β-D-galactopyranosyl)-sn-glycerol + 2 H2O => 2 carboxylate + 3-β-D-galactosyl-sn-glycerol + 2 H+ (EC 3.1.1.26; GALACTOLIPASE-RXN)
   enzyme: galactolipase [Arabidopsis thaliana], encoded by AT4G16820, AT1G06800, AT2G30550; located in chloroplast; evidence: PMID 19682287. Note: Purified recombinant protein was assayed for acylhydrolase activities. The enzyme hydrolyzed phosphatidylcholine, glycolipids (MGDG and DGDG) as well as triacylglycerol.
   enzyme: galactolipase [Arabidopsis thaliana], encoded by AT1G51440; evidence: PMID 19682287. Note: Purified recombinant protein was assayed for acylhydrolase activities. The enzyme hydrolyzed phosphatidylcholine, glycolipids (MGDG and DGDG) as well as triacylglycerol.
   enzyme: galactolipase [Arabidopsis thaliana], encoded by AT2G31690; located in chloroplast; evidence: PMID 17259290. Note: The cDNA encoding triacylglycerol lipase has been identified and characterized in Arabidopsis thaliana. The molecular function of hydrolyzing long chain triacylglyceride has been demonstrated by recombinant expression and characterization of the protein in E. coli. The triacylglycerol lipase is localized in plastoglobuli within the chloroplast stroma. It has been shown that transgenic Arabidopsis plants expressing a antisense construct of the gene are stunted and have severely disorganized thylakoids. It has been concluded that At2g31690 encodes for a triacylglycerol lipase that is involved in both leaf senescence and maintaining the structural integrity of the chloroplast.
- a ribonucleoside 2',3'-cyclic phosphate + H2O => a ribonucleoside 2'-phosphate + H+ (EC 3.1.4.37; 3.1.4.37-RXN)
   enzyme: 2',3'-cyclic-nucleotide 3'-phosphodiesterase [Arabidopsis thaliana], encoded by RLG1 (AT1G07910)
- adenosine 3',5'-bisphosphate + H2O => phosphate + AMP (EC 3.1.3.7; 325-BISPHOSPHATE-NUCLEOTIDASE-RXN)
   enzyme: 3'(2'),5'-bisphosphate nucleotidase [Arabidopsis thaliana], encoded by AT5G64000, AT5G63980
- L(or D)-O-phosphoserine + H2O + H+ => D-or-L-serine + phosphate (EC 3.1.3.3; PSERPHOSPHA-RXN)
   enzyme: purple acid phosphatase [Arabidopsis thaliana], encoded by AT4G13700
   enzyme: phosphoserine phosphatase [Arabidopsis thaliana], encoded by AT1G18640
- H2O + a chlorophyll => a chlorophyllide + phytol (EC 3.1.1.14; CHLOROPHYLLASE-RXN)
   enzyme: chlorophyllase [Arabidopsis thaliana], encoded by CLH1 (AT1G19670); evidence: PMID 10611389, 11950974. Note: The Arabidopsis thaliana CLH1 gene was expressed in E. coli and shown to encode a protein with chlorophyllase activity. This enzyme catalyzes the hydrolysis of the ester bond of both chlorophyll a and b (with a preference for chlorophyll a), producing chlorophyllide a and b, respectively, and phytol. The hydrolytic esterase activity of the enzyme appears to be very specific to chlorophylls. Although chlorophyllases have been shown in several species to be glycosylated in vivo, and their activity enhanced by divalent cations and some detergents, the Arabidopsis recombinant protein produced in E. coli was functional and required no lipids or detergents for activity. Additionally, it was shown that the protein was equally efficient at pH 6.0 and 7.5; and stable at 4 ºC but less stable at 37 ºC. Its activity was greatly reduced in the presence of 0.2% to 1.0% (v/v) Triton X-100 or in acetone above 40% (v/v). Unlike its homologue CLH2, expression of CLH1 is upregulated by jasmonate.
   enzyme: chlorophyllase [Arabidopsis thaliana], encoded by CLH2 (AT5G43860); evidence: PMID 11950974, 10611389. Note: The Arabidopsis thaliana CLH2 gene was expressed in E. coli and shown to encode a protein with chlorophyllase activity. This enzyme catalyzes the hydrolysis of the ester bond of both chlorophyll a, producing chlorophyllide a and phytol. Unlike its homologue CLH1, expression of CLH2 is not regulated by jasmonate.
- a 1-phosphatidyl-1D-myo-inositol 4-phosphate + H2O => a 1,2-diacyl-sn-glycerol + D-myo-inositol (1,4)-bisphosphate + H+ (EC 3.1.4.11; RXN-13334)
   enzyme: phosphatidylinositol 4-phosphate phospholipase C [Triticum aestivum], gene not recorded; activated by Ca2+, Mg2+; evidence: PMID 1310875. Note: A phospholipase C was partially purified from highly purified wheat plasma membranes. The wheat phospholipase C acts on both phosphatidylinositol 4,5-bisphosphate, PI(4,5)P2, and phosphatidylinositol 4-phosphate (PI4P). The specific activities towards PI(4,5)P2 and PI4P were 10 umol/min/mg and 5 umol/min/mg, respectively. Phosphatidylinositol was not accepted as a substrate. The enzyme had an absolute requirement of Ca2+ for basal activity with both substrates. Mg2+ further enhanced the enzyme activities.
